# yhaO to yhaM operon

Organism: Bacillus subtilis 168
Source: SubtiWiki

Genes in order:
1. yhaO (BSU_09910): unknown
2. sbcE (BSU_09920): SMC-like protein
3. yhaM (BSU_09930): 3′-deoxyribonuclease

Repressed by: lexA
